# malonyl-CoA decarboxylase
KEGG ortholog K01578
Symbol: MLYCD
EC: 4.1.1.9

## Reactions catalysed
- Malonyl-CoA <=> Acetyl-CoA + CO2 (R00233)

## Pathways
- beta-Alanine metabolism (map00410)
- Propanoate metabolism (map00640)
- Metabolic pathways (map01100)
- Peroxisome (map04146)
- AMPK signaling pathway (map04152)
- Alcoholic liver disease (map04936)

## Diseases
- Malonyl-CoA decarboxylase deficiency (H01283)

## Functional classification
- Enzymes > 4. Lyases > 4.1  Carbon-carbon lyases > 4.1.1  Carboxy-lyases > 4.1.1.9  malonyl-CoA decarboxylase

## Genes in model organisms
- Homo sapiens (human): MLYCD
- Mus musculus (house mouse): Mlycd
- Caenorhabditis elegans (nematode): mlcd-1
- Arabidopsis thaliana (thale cress): AT4G04320
- Rattus norvegicus (rat): Mlycd
- Danio rerio (zebrafish): mlycd
- Oryza sativa japonica (Japanese rice): 4346967

## Cross-references
- GO: 0050080

## References
- Wightman PJ et al. MLYCD mutation analysis: evidence for protein mistargeting as a cause of MLYCD deficiency. Hum Mutat 22:288-300 (2003) doi:10.1002/humu.10264
- FitzPatrick DR et al. The molecular basis of malonyl-CoA decarboxylase deficiency. Am J Hum Genet 65:318-26 (1999) doi:10.1086/302492
